Organism: Klebsiella pneumoniae subsp. pneumoniae (strain ATCC 700721 / MGH 78578)

Sub-pathway: dTMP from thymine
Step 1 of 2: Thymidine phosphorylase, gene deoA (KPN78578_47570), UniProt A6THZ7, EC 2.4.2.4
  thymidine + phosphate = 2-deoxy-alpha-D-ribose 1-phosphate + thymine [RHEA:16037]
  Function: The enzymes which catalyze the reversible phosphorolysis of pyrimidine nucleosides are involved in the degradation of these compounds and in their utilization as carbon and energy sources, or in the rescue of pyrimidine bases for nucleotide synthesis.
  Evidence for the pathway: by sequence model

Pathway: dTMP biosynthesis via salvage pathway (pyrimidine metabolism) in Klebsiella pneumoniae subsp. pneumoniae (strain ATCC 700721 / MGH 78578).
